Organism: Clostridium bolteae ATCC BAA-613
Source: RegPrecise 3
Regulator type: RNA regulatory element
Size: 1 genes in 1 operons
Method: comparative genomics reconstruction; positions are relative to the first gene's start codon

Regulated operons:
- ribU. Element: TAAAGTTCTTCGGGG... at -352 (score 114.4). Genes: ribU (CLOBOL_02256): Substrate-specific component RibU of riboflavin ECF transporter.

Regulon: FMN regulon
Biological process: Riboflavin biosynthesis
Effector: Flavin mononucleotide
Regulator family: RF00050
Regulog: FMN - Clostridiaceae
